MNXR188495: Nucleoside diphosphatase GDP

Reaction: GMP + H(+) + phosphate = GDP + H2O
Mass and charge balanced.
Compounds:
- GMP (MNXM1101285; chebi:58115), C10H12N5O8P, charge -2, SMILES NC1=NC2=C(N=CN2[C@@H]2O[C@H](COP(=O)([O-])[O-])[C@@H](O)[C@H]2O)C(=O)N1
- H(+) (MNXM1; mnx:PROTON), H, charge 1, SMILES [H+]
- phosphate (MNXM9; chebi:43474), HO4P, charge -2, SMILES [H]OP(=O)([O-])[O-]
- GDP (MNXM1103285; chebi:58189), C10H12N5O11P2, charge -3, SMILES NC1=NC2=C(N=CN2[C@@H]2O[C@H](COP(=O)([O-])OP(=O)([O-])[O-])[C@@H](O)[C@H]2O)C(=O)N1
- H2O (WATER; mnx:WATER), H2O, charge 0, SMILES [H]O[H]
EC numbers: 3.1.3.2 (acid phosphatase); 3.6.1.42 (guanosine-diphosphatase); 3.6.1.5 (apyrase); 3.6.1.55 (8-oxo-dGTP diphosphatase); 3.6.1.6 (nucleoside diphosphate phosphatase)

The same reaction in each source database:
- BiGG NDP3 (Nucleoside diphosphatase GDP): GMP C10H12N5O8P + H+ + Phosphate = GDP C10H12N5O11P2 + H2O H2O
- BiGG NDP3ex (Nucleoside-diphosphatase (GDP), extracellular): GMP C10H12N5O8P + H+ + Phosphate = GDP C10H12N5O11P2 + H2O H2O
- BiGG NDP3g (Nucleoside diphosphatase GDP Golgi): GMP C10H12N5O8P + H+ + Phosphate = GDP C10H12N5O11P2 + H2O H2O
- KEGG R00328 (GDP phosphohydrolase): GDP + H2O <=> GMP + Orthophosphate
- MetaCyc GUANOSINE-DIPHOSPHATASE-RXN: GDP + H2O => H+ + GMP + phosphate
- Rhea 22156: GDP + H2O = GMP + phosphate + H(+)
- SABIO-RK 339: H2O + GDP = Phosphate + GMP
- ModelSEED rxn00236 (GDP phosphohydrolase; GDPase; R00328; guanosine-diphosphatase; nucleoside-diphosphatase (GDP)): H2O + GDP = Phosphate + 2 H+ + GMP
- ModelSEED rxn30413 (nucleoside-diphosphatase (GDP), Golgi; GDP phosphohydrolase; GDPase; NDP3g; guanosine-diphosphatase; nucleoside-diphosphatase (GDP)): H2O + GDP = Phosphate + 2 H+ + GMP
- VMH NDP3ex: Water + GDP => h + hydrogenphosphate + GMP
